MNXR175822: UDP-galactose:N-glycan beta-1,3-galactosyltransferase activity

Reaction: UDP (MNXM1102128) + Galactose-beta-13-N-glycans (MNXM521763) = UDP-alpha-D-galactose (MNXM1104754) + N-glycan (MNXM424)
Not balanced or not checked.

The same reaction in each source database:
- ModelSEED rxn21106 (UDP-galactose:N-glycan beta-1,3-galactosyltransferase activity; RXN-10762.c): UDP-galactose + N-Glycans = UDP + Galactose-beta-13-N-glycans
